MetaCyc pathway: trehalose degradation I (low osmolarity)

4 reactions in ModelSEED biochemistry, ordered through shared intermediates.

1. rxn00606 | alpha,alpha-Trehalose-6-phosphate phosphoglucohydrolase | H2O + Trehalose 6-phosphate <=> D-Glucose + D-glucose-6-phosphate | EC 3.2.1.122, 3.2.1.93; dG'0 -3.4 +/- 1.6 kcal/mol (dGPredictor)
2. rxn00216 | ATP:D-glucose 6-phosphotransferase | ATP + D-Glucose <=> ADP + H+ + D-glucose-6-phosphate | EC 2.7.1.1, 2.7.1.2; dG'0 -3.3 +/- 0.3 kcal/mol (openTECR)
3. rxn15074 | R06113 | H2O + Trehalose 6-phosphate <=> beta-D-Glucose + beta-D-Glucose 6-phosphate | EC 3.2.1.122, 3.2.1.93
4. rxn01169 | ATP:beta-D-glucose 6-phosphotransferase | ATP + beta-D-Glucose <=> ADP + H+ + beta-D-Glucose 6-phosphate | EC 2.7.1.1, 2.7.1.2; dG'0 -3.3 +/- 0.3 kcal/mol (openTECR)

Classes: Trehalose Degradation; Sugar Degradation; Carbohydrate Degradation; Degradation/Utilization/Assimilation